# C1c-C8y:O1a+*-*+C8y:C1b+C4a-C1b+C8x; C4a-C8x:O4a+*-*+N5x:C1c-C8y
KEGG reaction class RC01783 (atom-type changes at the reaction centre, the different atoms and the matched atoms)

Substrate-product pairs
- Pyridoxal phosphate / D-Glyceraldehyde 3-phosphate

Reactions
- D-Glyceraldehyde 3-phosphate + D-Ribulose 5-phosphate + L-Glutamine <=> Pyridoxal phosphate + L-Glutamate + Orthophosphate + 3 H2O (R07456)
- D-Ribose 5-phosphate + D-Glyceraldehyde 3-phosphate + Ammonia <=> Pyridoxal phosphate + 4 H2O + Orthophosphate (R10088)
- D-Ribose 5-phosphate + D-Glyceraldehyde 3-phosphate + L-Glutamine <=> Pyridoxal phosphate + L-Glutamate + 3 H2O + Orthophosphate (R10089)

Pathways
- Vitamin B6 metabolism (rn00750)
- Metabolic pathways (rn01100)
- Biosynthesis of cofactors (rn01240)

Orthologs
- pyridoxal 5'-phosphate synthase pdxS subunit [EC:4.3.3.6] (K06215)
- pyridoxal 5'-phosphate synthase pdxT subunit [EC:4.3.3.6] (K08681)
